Class: enzyme

Members:
- BLM RecQ like helicase: BLM (BLM RecQ like helicase)
- WRN RecQ like helicase: WRN (WRN RecQ like helicase)

Target family: RecQ helicases